Signaling by NOTCH1 HD+PEST Domain Mutants in Cancer

Organism: Homo sapiens
Source: Reactome R-HSA-2894858

Part of: Signaling by NOTCH1 in Cancer
Contains the pathways:
- Constitutive Signaling by NOTCH1 HD+PEST Domain Mutants

Mutations in the heterodimerization domain (HD) and PEST domain of NOTCH1 are frequently found in cis in T-cell acute lymphoblastic leukemia. While HD mutations alone result in up to ~10-fold increase in NOTCH1 transcriptional activity and PEST domain mutations alone result in up to ~2-fold increase in NOTCH1 transcriptional activity, in cis mutations of HD and PEST domains act synergistically, increasing NOTCH1 transcriptional activity up to ~40-fold (Weng et al. 2004).
References, PMID: 15472075

Participating genes (sub-pathways included) (58): ADAM10, ADAM17, APH1A, APH1B, CCNC, CDK8, CREBBP, CUL1, DLL1, DLL4, EP300, FBXW7, HDAC1, HDAC10, HDAC11, HDAC2, HDAC3, HDAC4, HDAC5, HDAC6, HDAC7, HDAC8, HDAC9, HES1, HES5, HEY1, HEY2, HEYL, JAG1, JAG2, KAT2A, KAT2B, MAML1, MAML2, MAML3, MAMLD1, MIB1, MIB2, MYC, NCOR1, NCOR2, NCSTN, NEURL1, NEURL1B, NOTCH1, PSEN1, PSEN2, PSENEN, RBPJ, RBX1, RPS27A, SKP1, SNW1, TBL1X, TBL1XR1, UBA52, UBB, UBC